Gabra4+Gabrb3+Gabrd
Organism: Mus musculus

Ligands in cell-cell communication lists:
- Slc32a1+Gad1: listed by CellChatDB v2; GABA-A signalling; non-protein signaling; PMID 34417930, 23038269
- Slc32a1+Gad2: listed by CellChatDB v2; GABA-A signalling; non-protein signaling; PMID 34417930, 23038269
- Slc6a1+Gad1: listed by CellChatDB v2; GABA-A signalling; non-protein signaling; PMID 34417930, 23038269
- Slc6a1+Gad2: listed by CellChatDB v2; GABA-A signalling; non-protein signaling; PMID 34417930, 23038269
- Slc6a11+Gad1: listed by CellChatDB v2; GABA-A signalling; non-protein signaling; PMID 34417930, 23038269
- Slc6a11+Gad2: listed by CellChatDB v2; GABA-A signalling; non-protein signaling; PMID 34417930, 23038269
- Slc6a12+Gad1: listed by CellChatDB v2; GABA-A signalling; non-protein signaling; PMID 34417930, 23038269
- Slc6a12+Gad2: listed by CellChatDB v2; GABA-A signalling; non-protein signaling; PMID 34417930, 23038269
- Slc6a13+Gad1: listed by CellChatDB v2; GABA-A signalling; non-protein signaling; PMID 34417930, 23038269
- Slc6a13+Gad2: listed by CellChatDB v2; GABA-A signalling; non-protein signaling; PMID 34417930, 23038269
- Slc6a6+Gad1: listed by CellChatDB v2; GABA-A signalling; non-protein signaling; PMID 34417930, 23038269
- Slc6a6+Gad2: listed by CellChatDB v2; GABA-A signalling; non-protein signaling; PMID 34417930, 23038269
- Slc6a8+Gad1: listed by CellChatDB v2; GABA-A signalling; non-protein signaling; PMID 34417930, 23038269
- Slc6a8+Gad2: listed by CellChatDB v2; GABA-A signalling; non-protein signaling; PMID 34417930, 23038269